Equation: 1D-myo-inositol 1,3,4,5,6-pentakisphosphate + ATP = 1D-myo-inositol hexakisphosphate + ADP + H(+)
Left side:
- 1D-myo-inositol 1,3,4,5,6-pentakisphosphate [myo-inositol 1,3,4,5,6-pentakisphosphate(10−)]: CHEBI:57733; formula C6H7O21P5, charge -10; SMILES O=P([O-])([O-])O[C@@H]1[C@@H](OP(=O)([O-])[O-])[C@H](OP(=O)([O-])[O-])[C@H](O)[C@H](OP(=O)([O-])[O-])[C@H]1OP(=O)([O-])[O-]
- ATP [ATP(4−)]: CHEBI:30616; formula C10H12N5O13P3, charge -4; SMILES Nc1ncnc2c1ncn2[C@@H]1O[C@H](COP(=O)([O-])OP(=O)([O-])OP(=O)([O-])[O-])[C@@H](O)[C@H]1O
Right side:
- 1D-myo-inositol hexakisphosphate [myo-inositol hexakisphosphate(12−)]: CHEBI:58130; formula C6H6O24P6, charge -12; SMILES O=P([O-])([O-])O[C@H]1[C@H](OP(=O)([O-])[O-])[C@@H](OP(=O)([O-])[O-])[C@H](OP(=O)([O-])[O-])[C@@H](OP(=O)([O-])[O-])[C@H]1OP(=O)([O-])[O-]
- ADP [ADP(3−)]: CHEBI:456216; formula C10H12N5O10P2, charge -3; SMILES Nc1ncnc2c1ncn2[C@@H]1O[C@H](COP(=O)([O-])OP(=O)([O-])[O-])[C@@H](O)[C@H]1O
- H(+) [hydron]: CHEBI:15378; formula H, charge 1; SMILES [H+]
Reaction SMILES (left to right): O=P([O-])([O-])O[C@@H]1[C@@H](OP(=O)([O-])[O-])[C@H](OP(=O)([O-])[O-])[C@H](O)[C@H](OP(=O)([O-])[O-])[C@H]1OP(=O)([O-])[O-].NC1=NC=NC2=C1N=CN2[C@@H]1O[C@H](COP(=O)([O-])OP(=O)([O-])OP(=O)([O-])[O-])[C@@H](O)[C@H]1O>>O=P([O-])([O-])O[C@H]1[C@H](OP(=O)([O-])[O-])[C@@H](OP(=O)([O-])[O-])[C@H](OP(=O)([O-])[O-])[C@@H](OP(=O)([O-])[O-])[C@H]1OP(=O)([O-])[O-].NC1=NC=NC2=C1N=CN2[C@@H]1O[C@H](COP(=O)([O-])OP(=O)([O-])[O-])[C@@H](O)[C@H]1O.[H+]
Status: approved, chemically balanced.

Enzymes curated in Swiss-Prot (19 proteins, 19 organisms):
- Arabidopsis thaliana (Mouse-ear cress): IPK1 (Q93YN9; experimental; PMID:16107538, PMID:16223361)
- Danio rerio (Zebrafish) (Brachydanio rerio): ippk (Q4JL91; experimental; PMID:15992547)
- Homo sapiens (Human): IPPK (Q9H8X2; experimental; PMID:12084730)
- Rattus norvegicus (Rat): Ippk (Q5PXE9; experimental; PMID:15528195)
- Saccharomyces cerevisiae (strain ATCC 204508 / S288c) (Baker's yeast): IPK1 (Q06667; physiological direction left-to-right; experimental; PMID:10960485)
- Schizosaccharomyces pombe (strain 972 / ATCC 24843) (Fission yeast): ipk1 (Q9USK0; experimental; PMID:10960485)
- Candida albicans (strain SC5314 / ATCC MYA-2876) (Yeast): IPK1 (Q59KN8)
- Candida glabrata (strain ATCC 2001 / BCRC 20586 / JCM 3761 / NBRC 0622 / NRRL Y-65 / CBS 138) (Yeast) (Nakaseomyces glabratus): IPK1 (Q6FRN1)
- Cryptococcus deneoformans (strain B-3501A) (Cryptococcus neoformans var. neoformans serotype D): IPK1 (P0CO35)
- Cryptococcus deneoformans (strain JEC21 / ATCC MYA-565) (Cryptococcus neoformans var. neoformans serotype D): IPK1 (P0CO34)
- Debaryomyces hansenii (strain ATCC 36239 / CBS 767 / BCRC 21394 / JCM 1990 / NBRC 0083 / IGC 2968) (Yeast) (Torulaspora hansenii): IPK1 (Q6BHL8)
- Drosophila melanogaster (Fruit fly): Ipk1 (Q9W2Q7; physiological direction left-to-right; curator inference; PMID:15322119)
- Eremothecium gossypii (strain ATCC 10895 / CBS 109.51 / FGSC 9923 / NRRL Y-1056) (Yeast) (Ashbya gossypii): IPK1 (Q75EW5)
- Kluyveromyces lactis (strain ATCC 8585 / CBS 2359 / DSM 70799 / NBRC 1267 / NRRL Y-1140 / WM37) (Yeast) (Candida sphaerica): IPK1 (Q6CNG8)
- Mus musculus (Mouse): Ippk (Q6P1C1)
- Mycosarcoma maydis (Corn smut fungus) (Ustilago maydis): IPK1 (Q4P4C1)
- Oryza sativa subsp. indica (Rice): IPK1 (B8AVX5; by similarity)
- Oryza sativa subsp. japonica (Rice): IPK1 (Q7XQZ6; by similarity)
- Yarrowia lipolytica (strain CLIB 122 / E 150) (Yeast) (Candida lipolytica): IPK1 (Q6C6Q7)

Literature: PMID:16107538, PMID:16223361, PMID:9794810, PMID:12226109, PMID:15992547, PMID:15528195, PMID:12084730

Enzyme classification: EC 2.7.1.158, inositol-pentakisphosphate 2-kinase
Gene Ontology function: GO:0035299 inositol-1,3,4,5,6-pentakisphosphate 2-kinase activity
Cross-references: Reactome R-HSA-1855176.4; Reactome R-HSA-1855179.3; MetaCyc RXN-7163; KEGG R05202
Rhea entry RHEA:20313.
